Caption: (a) Preparation of CO-based multi-functional polyols via the thiol-ene coupling reaction. (b) Synthesis pathway of polyurethane elastomer with castor oil based multi-functional crosslinker.
Paper: Shape memory polyurethanes crosslinked with castor oil-based multifunctional polyols. Joo Hyung Lee, et al. Sci Rep. 2023;13(NA):14983. PMC10495374, F1
Pathway figure: Preparation of CO-based multi-functional polyols via the thiol-ene coupling reaction
